Caption: Phosphoenolpyruvate (PEP) is an intermediate in the formation of dehydro-F420-0. a Production of F420-0 in our revised biosynthesis pathway (left) compared to the currently accepted pathway (right). b Coupled-reaction high-performance liquid chromatography (HPLC) assays showing that both Mtb-FbiD and CofC from Methanocaldococcus jannaschii (Mj-CofC) enzymes use PEP to produce dehydro-F420-0. c Tandem mass spectral identification of dehydro-F420-0. Tandem mass spectrometry (MS/MS) fragmentation of dehydro-F420-0, showing fragment ions with their corresponding structures. The inset displays the observed spectrum of the parent molecule (expected monoisotopic m/z 512.0711 [M − H]−)
Paper: A revised biosynthetic pathway for the cofactor F420 in prokaryotes. Ghader Bashiri, et al. Nat Commun. 2019;10:1558. PMC6450877, F2
Pathway figure: Phosphoenolpyruvate (PEP) is an intermediate in the formation of dehydro-F420-0
